PDPN (podoplanin)
Signalling relations curated in SPIKE. Organism: Homo sapiens.

Interacts with: TOM1L1 (Y2H) [PMID 16169070]